Organism: Salmonella gallinarum (strain 287/91 / NCTC 13346)

Member: Glucans biosynthesis protein C, gene mdoC (SG1973), UniProt B5RBF1, EC 2.1.-.-
  Location: Cell membrane; Multi-pass membrane protein
  Function: Necessary for the succinyl substitution of periplasmic glucans. Could catalyze the transfer of succinyl residues from the cytoplasmic side of the membrane to the nascent glucan backbones on the periplasmic side of the membrane.
  Evidence for the pathway: by sequence model
Member: Glucans biosynthesis protein D, gene mdoD (SG1497), UniProt B5RA57
  Location: Periplasm
  Function: Probably involved in the control of the structural glucose backbone of osmoregulated periplasmic glucans (OPGs).
  Evidence for the pathway: by sequence model
Member: Glucans biosynthesis protein G, gene mdoG (SG1972), UniProt B5RBF0
  Location: Periplasm
  Function: Involved in the biosynthesis of osmoregulated periplasmic glucans (OPGs).
  Evidence for the pathway: by sequence model

Pathway: osmoregulated periplasmic glucan (OPG) biosynthesis (glycan metabolism) in Salmonella gallinarum (strain 287/91 / NCTC 13346).
